Ortholog: PERQ amino acid-rich with GYF domain-containing protein
KEGG ortholog K18730
Symbol: GIGYF

Diseases:
  Parkinson disease (H00057)

Functional classification:
  KEGG Orthology (KO) > Brite Hierarchies > Protein families: genetic information processing > Messenger RNA biogenesis
  Messenger RNA biogenesis > Eukaryotic type > mRNA surveillance and transport factors > Transport factors > eIF4F and regulatory proteins
  Messenger RNA biogenesis > Eukaryotic type > mRNA surveillance and transport factors > Surveillance factors > Other surveillance factors

Genes in model organisms:
  Homo sapiens (human): GIGYF2, GIGYF1
  Mus musculus (house mouse): Gigyf2, Gigyf1
  Drosophila melanogaster (fruit fly): Gyf
  Caenorhabditis elegans (nematode): gyf-1
  Saccharomyces cerevisiae (budding yeast): SMY2, SYH1
  Rattus norvegicus (rat): Gigyf2, Gigyf1
  Danio rerio (zebrafish): gigyf1b, gigyf2, gigyf1a
  Schizosaccharomyces pombe (fission yeast): mpd2
  Oryza sativa japonica (Japanese rice): 4327226

References:
  Morita M et al. A novel 4EHP-GIGYF2 translational repressor complex is essential for mammalian development. Mol Cell Biol 32:3585-93 (2012) doi:10.1128/MCB.00455-12
